Automatic matches of the figure's words to Homo sapiens gene names (unchecked): MYOD1, DHH, MYF5, IHH, MEF2C, SHH

Caption: Hedgehog signaling activated the expression of myoD and myf5, which in turn redundantly activates expression of cited3 and mef2c. cited3 in turn activates mef2c, which regulates muscle differentiation and prevents cell death. It is already known that myoD and myf5 activates the expression of mef2c, which could be independent of the contribution of cited3.
Paper: Cited3 activates Mef2c to control muscle cell differentiation and survival. Gnanapackiam Sheela Devakanmalai, et al. Biol Open. 2013 May 15;2(5):505-514. PMC3654270, F8
Pathway figure: Schematic representation of a genetic pathway that connects cited3 to muscle cell differentiation and survival
